NFKB2: innate immunity interactions
Curated in InnateDB. Organism: Homo sapiens.

- BBC3 interacts with NFKB2 (physical association; BBC3 dna). chromatin immunoprecipitation assays, fibroblast, foreskin fibroblast cell line, PMID 16990795
- BCL3 interacts with NFKB2 (physical association). coimmunoprecipitation, epithelial cell, non-small cell lung cancer cell, PMID 12808109; coimmunoprecipitation, T cell, anaplastic large cell lymphoma cell, PMID 16108830; affinity chromatography technology, PMID 20558726; affinity chromatography technology, PMID 17962807; affinity chromatography technology, PMID 20800578
- BTRC interacts with NFKB2 (physical association). affinity chromatography technology, PMID 16303288; anti tag coimmunoprecipitation, kidney cell line, PMID 16303288; anti bait coimmunoprecipitation, PMID 18617892; affinity chromatography technology, PMID 15140882; affinity chromatography technology, PMID 11994270; affinity chromatography technology, PMID 18617892; affinity chromatography technology, PMID 22388891
- CCL19 physically interacts with NFKB2 (physical interaction; CCL19 dna). affinity chromatography technology, monocyte, peripheral blood mononuclear cell, PMID 17182562
- CCND1 interacts with NFKB2 (physical association; CCND1 dna). chromatin immunoprecipitation assays, epithelial cell, osteosarcoma cell line, PMID 16990795
- CDKN1A interacts with NFKB2 (physical association; CDKN1A dna). chromatin immunoprecipitation assays, fibroblast, foreskin fibroblast cell line, PMID 16990795
- Complex of 3 interactors (physical association). anti bait coimmunoprecipitation, monocyte, peripheral blood mononuclear cell, PMID 25225662
- Complex of 3 interactors (physical association). chromatin immunoprecipitation assays, immature myeloid dendritic cell, peripheral blood mononuclear cell, PMID 12820969
- Complex of 3 interactors (physical association). coimmunoprecipitation, epithelial cell, colonic adenocarcinoma cell line, PMID 12709443
- Complex of 3 interactors (physical association). pull down, PMID 18321863
- Complex of 3 interactors (physical association; BBC3 dna). chromatin immunoprecipitation assays, epithelial cell, osteosarcoma cell line, PMID 16990795
- Complex of 3 interactors (physical association; CDKN1A dna). chromatin immunoprecipitation assays, epithelial cell, osteosarcoma cell line, PMID 16990795
- Complex of 3 interactors (physical association; CHEK1 dna). chromatin immunoprecipitation assays, epithelial cell, osteosarcoma cell line, PMID 16990795
- Complex of 3 interactors (physical association; GADD45A dna). chromatin immunoprecipitation assays, epithelial cell, osteosarcoma cell line, PMID 16990795
- Complex of 3 interactors (physical association; TNFRSF10B dna). chromatin immunoprecipitation assays, epithelial cell, osteosarcoma cell line, PMID 16990795
- Complex of 4 interactors (physical association; IL8 dna). electrophoretic mobility supershift assay, epithelial cell, cervical cancer cell line, PMID 8413306
- Complex of 5 interactors (physical association; TAP1 dna). electrophoretic mobility supershift assay, epithelial cell, cervical cancer cell line, PMID 8617938
- IKBKE interacts with NFKB2 (physical association). coimmunoprecipitation, epithelial cell, cervical cancer cell line, PMID 17003035
- IKBKE interacts with NFKB2 (physical association). two hybrid, PMID 17003035
- IL28B interacts with NFKB2 (physical association; IL28B dna). affinity chromatography technology, dendritic cell, monocyte-derived dendritic cell, PMID 17785777
- IL29 interacts with NFKB2 (physical association; IL29 dna). affinity chromatography technology, dendritic cell, monocyte-derived dendritic cell, PMID 17785777
- MAP3K14 physically interacts with NFKB2 (physical interaction). coimmunoprecipitation, epithelial cell of lung, lung cancer cell line, PMID 15994789
- NFKB1 interacts with NFKB2 (physical association). coimmunoprecipitation, epithelial cell, prostate cancer cell line, PMID 17292587; anti tag coimmunoprecipitation, T cell, T-lymphocyte cell line, PMID 17548614; coimmunoprecipitation, T cell, T-lymphocyte cell line, PMID 17548614; coimmunoprecipitation, fibroblast, melanoma cell line, PMID 17855547; tandem affinity purification, PMID 14743216; affinity chromatography technology, PMID 14743216; affinity chromatography technology, PMID 17962807
- NFKB1 physically interacts with NFKB2 (physical interaction). coimmunoprecipitation, epithelial cell, cervical cancer cell line, PMID 15169888; two hybrid, PMID 9315679; two hybrid, PMID 21988832
- NFKB2 interacts with BCL3 (physical association; BCL3 dna). chromatin immunoprecipitation assay, lymphocyte, T-lymphocyte cell line, PMID 25089799
- NFKB2 interacts with CDK4 (physical association; CDK4 dna). chromatin immunoprecipitation assay, fibroblast, dermis, PMID 25255445
- NFKB2 interacts with CDK6 (physical association; CDK6 dna). chromatin immunoprecipitation assay, fibroblast, dermis, PMID 25255445
- NFKB2 interacts with CRP (physical association). electrophoretic mobility supershift assay, PMID 11160296
- NFKB2 interacts with EZH2 (physical association; EZH2 dna). chromatin immunoprecipitation assay, fibroblast, dermis, PMID 25255445
- NFKB2 interacts with HDAC1 (physical association). coimmunoprecipitation, epithelial cell, non-small cell lung cancer cell, PMID 12808109
- NFKB2 interacts with POLR2F (transcriptional regulation; NFKB2 dna). chromatin immunoprecipitation assay, lymphocyte, Burkitt lymphoma cell line, PMID 23994473
- NFKB2 interacts with RELA (physical association; NFKB2 dna). unspecified method, PMID 7541912; chromatin immunoprecipitation assay, epithelial cell, middle ear, PMID 24368180
- NFKB2 interacts with RELB (physical association). coimmunoprecipitation, lymphocyte, peripheral blood, PMID 12927781; anti tag coimmunoprecipitation, T cell, T-lymphocyte cell line, PMID 17548614; coimmunoprecipitation, T cell, T-lymphocyte cell line, PMID 17548614; coimmunoprecipitation, T cell, anaplastic large cell lymphoma cell, PMID 16108830; tandem affinity purification, PMID 14743216; affinity chromatography technology, PMID 14743216; affinity chromatography technology, PMID 22864569; affinity chromatography technology, PMID 22388891; affinity chromatography technology, PMID 17962807
- NFKB2 interacts with Relb (physical association). pull down, PMID 18321863; anti tag coimmunoprecipitation, embryonic fibroblast cell line, PMID 18321863
- NFKBIE physically interacts with NFKB2 (physical interaction; NFKBIE dna). two hybrid, PMID 9135156; two hybrid, PMID 9315679; pull down, PMID 9315679
- PDE8A physically interacts with NFKB2 (physical interaction). anti tag coimmunoprecipitation, kidney cell line, PMID 15596729
- PLAUR physically interacts with NFKB2 (physical interaction; PLAUR dna). electrophoretic mobility supershift assay, PMID 10824110
- PSMD11 interacts with NFKB2 (physical association). two hybrid, PMID 12185077; anti tag coimmunoprecipitation, kidney cell line, PMID 12185077; affinity chromatography technology, PMID 12185077
- REL interacts with NFKB2 (physical association). anti tag coimmunoprecipitation, T cell, T-lymphocyte cell line, PMID 17548614; coimmunoprecipitation, T cell, T-lymphocyte cell line, PMID 17548614; coimmunoprecipitation, lymphoma cell line, PMID 16108830; tandem affinity purification, PMID 14743216; affinity chromatography technology, PMID 8413211; affinity chromatography technology, PMID 14743216; affinity chromatography technology, PMID 17962807
- REL physically interacts with NFKB2 (physical interaction). chromatin immunoprecipitation assays, immature myeloid dendritic cell, peripheral blood mononuclear cell, PMID 12820969
- RELA interacts with NFKB2 (physical association). coimmunoprecipitation, lymphocyte, peripheral blood, PMID 12927781; coimmunoprecipitation, prostate adenocarcinoma cell, PMID 17292587; anti tag coimmunoprecipitation, T cell, T-lymphocyte cell line, PMID 17548614; coimmunoprecipitation, T cell, T-lymphocyte cell line, PMID 17548614; coimmunoprecipitation, epithelial cell, cervical cancer cell line, PMID 17003035; coimmunoprecipitation, T cell, anaplastic large cell lymphoma cell, PMID 16108830; coimmunoprecipitation, fibroblast, melanoma cell line, PMID 17855547; tandem affinity purification, PMID 14743216; affinity chromatography technology, PMID 8413211; affinity chromatography technology, PMID 14743216; affinity chromatography technology, PMID 16009713; affinity chromatography technology, PMID 17962807
- RELA physically interacts with NFKB2 (physical interaction). chromatin immunoprecipitation assays, immature myeloid dendritic cell, peripheral blood mononuclear cell, PMID 12820969
- RELB physically interacts with NFKB2 (physical interaction). anti tag coimmunoprecipitation, epithelial cell, colorectal adenocarcinoma cell line, PMID 16551621; coimmunoprecipitation, B cell, Burkitt lymphoma cell line, PMID 7925301
- RELB physically interacts with NFKB2 (physical interaction). chromatin immunoprecipitation assays, immature myeloid dendritic cell, peripheral blood mononuclear cell, PMID 12820969
- SKP2 physically interacts with NFKB2 (physical interaction; SKP2 dna). chromatin immunoprecipitation assays, epithelial cell of pancreas, pancreatic adenocarcinoma cell line, PMID 15596805
- STAT3 interacts with NFKB2 (physical association). coimmunoprecipitation, epithelial cell, prostate cancer cell line, PMID 16651533
- TNF interacts with NFKB2 (physical association; NFKB2 dna, TNF dna). chromatin immunoprecipitation assay, macrophage, spleen, PMID 23195252
- TNFRSF10B interacts with NFKB2 (physical association; TNFRSF10B dna). chromatin immunoprecipitation assays, fibroblast, foreskin fibroblast cell line, PMID 16990795
- TRAF1 interacts with NFKB2 (transcriptional regulation). chromatin immunoprecipitation assays, epithelial cell, connective tissue, PMID 17405906; electrophoretic mobility shift assay, lymphocyte, splenocyte, PMID 17405906